Serum L‐arginine and endogenous methylarginine concentrations predict irritable bowel syndrome in adults: A nested case‐control study
Serum L‐arginine and endogenous methylarginine concentrations predict irritable bowel syndrome in adults: A nested case‐control study. Mark A. McEvoy, et al. United European Gastroenterol J. 2021 Sep;9(7):809-818. PMC8435254, F2

Smooth muscle cells (SMCs) form gap junctions with Interstitial cells of Cajal (ICC) and fibroblast‐like cells (FLCs), creating an electrical syncytium that together regulate SMC function. Intrinsic motor neurons, with cell bodies located in the myenteric plexus, innervate this syncytium. Information is sent by sensory neurons from the gut to the enteric ganglia, the CNS, and to autonomic ganglia (not shown) and extrinsic neurons transmit information from CNS to enteric ganglia. As described by Gallego D et al. (2016), during high frequencies neuronal action potentials, calcium entry to the neuron activates neuronal nitric oxide synthase (nNOS), which converts L‐arginine (L‐arg) to NO. NO activates guanylyl cyclase (Gc) in FLCs which turns guanosine triphosphate into cyclic guanosine monophosphate, activating protein kinase G. The latter relaxes the cell via two mechanisms: potassium channel activation and myosin light chain phosphatase (MLCP) activation, which uncouples actin from myosin, the opposite from contraction due to myosin light chain kinase (MLCK) activation. Subsequently, hyperpolarization is transmitted to smooth muscle cells through gap junctions. During low‐frequency neuronal action potentials Adenosine triphosphate (ATP) and Nicotinamide Adenine Dinucleotide (βNAD) facilitate polarization through the inositol 1,4,5‐trisphosphate (IP3) pathway. Asymmetric dimethylarginine (ADMA), produced in response to oxidative stress and aging, reaches the gut through the circulation and is delivered to intrinsic neurons, via cationic amino acid transporter 1/2 (CAT1/2) proteins. ADMA competes with L‐arg for entry into neurons, and once inside acts as an inhibitor of nNOS, disrupting the synthesis of NO. The reduced synthesis of NO impairs smooth muscle contraction via the ICC nitrergic pathway. ADMA is also taken up by enterocytes where it interferes with L‐arg metabolism and inhibits NO synthesis. NO is necessary for mucus production and solute transport, and impaired synthesis of NO disrupts this protective effect. Furthermore, in gastric and duodenal mucosa when NO is available it mediates the release of calcitonin gene‐related peptide (CGRP) from neurons, and this results in immediate dilation of submucosal arterioles facilitating the dilution and buffering of back‐diffused acid. Given that NOS inhibitors have been shown to abolish the reactive hyperemic response, it is likely that ADMA results in a marked increase in the susceptibility of the mucosa to damage. ADMA may also interfere with NO synthesis in enterocytes and neurons through availability of substrate L‐arg, which is supplied to these cells through diet, endogenous synthesis, and Endothelial or Glial cells. As outlined in Figure this may result in a functional deficiency of intracellular L‐arg. In irritable bowel syndrome, there is an increase in the number and/or activation of mast cells and intraepithelial lymphocytes within the small and large intestines. ADMA‐mediated inhibition of NOS and a corresponding decrease in NO synthesis activates mast cells. Mast cells and neurons communicate bidirectionally. Activated mast cells release bioactive substances preformed in granules (i.e., histamine, serotonin, and enzymes) and cytokines de novo, which act on neuron receptors (e.g., Transient receptor potential cation channel subfamily V member 1 receptor [TRVPR], 5‐hydroxytryptamine 3 receptor [5HT3R], protease activated receptor 2 [PAR2], Histamine 1 receptor [H1R]), and result in visceral hypersensitivity and impaired smooth muscle contraction. Furthermore, histamine and mast cell tryptase are also known to stimulate chloride ion secretion via activating H1R and PAR2, which is expressed in both basolateral and apical membranes of enterocytes. Intrinsic and extrinsic neurons respond to a variety of stimuli and release a high number of neuropeptides, such as substance P (SP), vasoactive intestinal polypeptide (VIP), and CGRP, which in turn regulate the activation of mast cells. Mucosal mast cells also influence intestinal permeability, and mast cell‐derived tryptase has been identified as an important contributor in the disruption of the intestinal barrier. Mast cell tryptase cleaves PAR2 on colonocytes to increase paracellular permeability by acting on intercellular apical junction complex, which mainly consists of the tight junctions such as claudins and the adherens junction such as E‐cadherin. Activated mast cells also release proinflammatory mediators that further contribute to epithelial barrier disruption through recruitment of other immune cells (e.g., TNF‐α recruit neutrophils), while interleukins 3, 5, 13, and granulocyte macrophage colony‐stimulating factor recruit eosinophils and basophils. Although impaired NO synthesis leads to mast cell activation in the GI tract it is important to note that commensal bacteria and products, food antigens, allergens, toxins, and psychological distress also play key roles in regulating mast cell activation and secretion. Created with Biorender.com

Automatic matches of the figure's words to Homo sapiens gene names (unchecked): VIP, DHH, CAT
